Reaction: bilirubin IXalpha bis-beta-D-glucuronoside [side 1] + H(+) [side 2] + ADP [side 2] + phosphate [side 2] = bilirubin IXalpha bis-beta-D-glucuronoside [side 2] + ATP [side 2] + H2O [side 2]
Mass and charge balanced. Transport between compartments.
Compounds:
- bilirubin IXalpha bis-beta-D-glucuronoside (MNXM1104084; chebi:58471), C45H50N4O18, charge -2, SMILES C=CC1=C(C)/C(=C\C2=C(C)C(CCC(=O)O[C@@H]3O[C@H](C(=O)[O-])[C@@H](O)[C@H](O)[C@H]3O)=C(CC3=C(CCC(=O)O[C@@H]4O[C@H](C(=O)[O-])[C@@H](O)[C@H](O)[C@H]4O)C(C)=C(/C=C4/NC(=O)C(C)=C4C=C)N3)N2)NC1=O
- H(+) (MNXM1; mnx:PROTON), H, charge 1, SMILES [H+]
- ADP (MNXM40333; chebi:456216), C10H12N5O10P2, charge -3, SMILES NC1=NC=NC2=C1N=CN2[C@@H]1O[C@H](COP(=O)([O-])OP(=O)([O-])[O-])[C@@H](O)[C@H]1O
- phosphate (MNXM9; chebi:43474), HO4P, charge -2, SMILES [H]OP(=O)([O-])[O-]
- ATP (MNXM3; chebi:30616), C10H12N5O13P3, charge -4, SMILES NC1=NC=NC2=C1N=CN2[C@@H]1O[C@H](COP(=O)([O-])OP(=O)([O-])OP(=O)([O-])[O-])[C@@H](O)[C@H]1O
- H2O (WATER; mnx:WATER), H2O, charge 0, SMILES [H]O[H]

The same reaction in each source database:
- BiGG: ADP C10H12N5O10P2 [cytosol] + H+ [cytosol] + Phosphate [cytosol] + Bilirubin beta-diglucuronide [extracellular] = ATP C10H12N5O13P3 [cytosol] + H2O H2O [cytosol] + Bilirubin beta-diglucuronide [cytosol]
- BiGG: H+ [endoplasmic reticulum] + Phosphate [endoplasmic reticulum] + Bilirubin beta-diglucuronide [extracellular] + ADP C10H12N5O10P2 [endoplasmic reticulum] = H2O H2O [endoplasmic reticulum] + ATP C10H12N5O13P3 [endoplasmic reticulum] + Bilirubin beta-diglucuronide [endoplasmic reticulum]
- VMH: Water [cytosol] + ATP [cytosol] + bis(beta-glucosyluronate)bilirubin [cytosol] => h [cytosol] + ADP [cytosol] + hydrogenphosphate [cytosol] + bis(beta-glucosyluronate)bilirubin [extracellular]
- VMH: Water [endoplasmic reticulum] + ATP [endoplasmic reticulum] + bis(beta-glucosyluronate)bilirubin [endoplasmic reticulum] => ADP [endoplasmic reticulum] + bis(beta-glucosyluronate)bilirubin [extracellular] + h [endoplasmic reticulum] + hydrogenphosphate [endoplasmic reticulum]

Names: Bilirubin beta-diglucuronide transport MDR; ATP-binding Cassette (ABC)
EC numbers: 3.A.1.208.9
Source identifiers: BiGG BILDGLCURte, BiGG r0813, VMH BILDGLCURte, VMH r0813
MetaNetX MNXR96252
